# ATP:5'-dephosphopolynucleotide 5'-phosphotransferase
KEGG reaction R03840

[Equation]
ATP + 5'-Dephospho-DNA <=> ADP + 5'-Phospho-DNA

[Compounds]
  ATP (C00002, C10H16N5O13P3)
  ADP (C00008, C10H15N5O10P2)
  5'-Phospho-DNA (C02128, C10H18O11P2R2(C5H8O5PR)n)
  5'-Dephospho-DNA (C02374, C10H17O8PR2(C5H8O5PR)n)

[Substrate-product pairs]
  ATP / ADP (RC00002)
  5'-Phospho-DNA / 5'-Dephospho-DNA (RC00017)

[Enzymes]
  polynucleotide 5'-hydroxyl-kinase (EC 2.7.1.78)

[Cross-references]
  RHEA: 15672
